YWHAZP2 (Homo sapiens): relations recorded in Comparative Toxicogenomics Database

YWHAZP2 is affected by bisphenol A [PMID 27685785].